Pathway: urate degradation
Organism: Aedes aegypti (Yellowfever mosquito) (Culex aegypti)

Class: Purine metabolism

Sub-pathway: (S)-allantoin from urate
Step 1 of 3: Uricase, gene UO, UniProt Q17J02, EC 1.7.3.3
  urate + O2 + H2O = 5-hydroxyisourate + H2O2 [RHEA:21368]
  Location: Peroxisome
  Function: Catalyzes the oxidation of uric acid to 5-hydroxyisourate, which is further processed to form (S)-allantoin (By similarity). Functions in a uricolytic pathway that degrades uric acid to urea, facilitating disposal of excess nitrogen during digestion (PubMed:18182492, PubMed:23755226).
  Evidence for the pathway: by sequence model
